Target: LNX1
Organism: Homo sapiens
Identifier: Q8TBB1
Protein name: E3 ubiquitin-protein ligase LNX

Regulation collected from pathway and interaction resources:
BIRC6+RPS27A complex activates LNX1 [SIGNOR; PMID 34199813]
BIRC6+UBA52 complex activates LNX1 [SIGNOR; PMID 34199813]
BIRC6+UBB complex activates LNX1 [SIGNOR; PMID 34199813]
BIRC6+UBC complex activates LNX1 [SIGNOR; PMID 34199813]
RPS27A+UBE2A complex activates LNX1 [SIGNOR; PMID 34199813]
RPS27A+UBE2B complex activates LNX1 [SIGNOR; PMID 34199813]
RPS27A+UBE2C complex activates LNX1 [SIGNOR; PMID 34199813]
RPS27A+UBE2D1 complex activates LNX1 [SIGNOR; PMID 34199813]
RPS27A+UBE2D2 complex activates LNX1 [SIGNOR; PMID 34199813]
RPS27A+UBE2D3 complex activates LNX1 [SIGNOR; PMID 34199813]
RPS27A+UBE2D4 complex activates LNX1 [SIGNOR; PMID 34199813]
RPS27A+UBE2E1 complex activates LNX1 [SIGNOR; PMID 34199813]
RPS27A+UBE2E2 complex activates LNX1 [SIGNOR; PMID 34199813]
RPS27A+UBE2E3 complex activates LNX1 [SIGNOR; PMID 34199813]
RPS27A+UBE2G1 complex activates LNX1 [SIGNOR; PMID 34199813]
RPS27A+UBE2G2 complex activates LNX1 [SIGNOR; PMID 34199813]
RPS27A+UBE2H complex activates LNX1 [SIGNOR; PMID 34199813]
RPS27A+UBE2I complex activates LNX1 [SIGNOR; PMID 34199813]
RPS27A+UBE2J1 complex activates LNX1 [SIGNOR; PMID 34199813]
RPS27A+UBE2J2 complex activates LNX1 [SIGNOR; PMID 34199813]
RPS27A+UBE2K complex activates LNX1 [SIGNOR; PMID 34199813]
RPS27A+UBE2L3 complex activates LNX1 [SIGNOR; PMID 34199813]
RPS27A+UBE2L5 complex activates LNX1 [SIGNOR; PMID 34199813]
RPS27A+UBE2L6 complex activates LNX1 [SIGNOR; PMID 34199813]
RPS27A+UBE2M complex activates LNX1 [SIGNOR; PMID 34199813]
RPS27A+UBE2N complex activates LNX1 [SIGNOR; PMID 34199813]
RPS27A+UBE2NL complex activates LNX1 [SIGNOR; PMID 34199813]
RPS27A+UBE2Q1 complex activates LNX1 [SIGNOR; PMID 34199813]
RPS27A+UBE2Q2 complex activates LNX1 [SIGNOR; PMID 34199813]
RPS27A+UBE2R2 complex activates LNX1 [SIGNOR; PMID 34199813]
RPS27A+UBE2S complex activates LNX1 [SIGNOR; PMID 34199813]
RPS27A+UBE2T complex activates LNX1 [SIGNOR; PMID 34199813]
RPS27A+UBE2U complex activates LNX1 [SIGNOR; PMID 34199813]
RPS27A+UBE2V1 complex activates LNX1 [SIGNOR; PMID 34199813]
RPS27A+UBE2V2 complex activates LNX1 [SIGNOR; PMID 34199813]
RPS27A+UBE2W complex activates LNX1 [SIGNOR; PMID 34199813]
RPS27A+UBE2Z complex activates LNX1 [SIGNOR; PMID 34199813]
UBA52+UBE2A complex activates LNX1 [SIGNOR; PMID 34199813]
UBA52+UBE2B complex activates LNX1 [SIGNOR; PMID 34199813]
UBA52+UBE2C complex activates LNX1 [SIGNOR; PMID 34199813]
UBA52+UBE2D1 complex activates LNX1 [SIGNOR; PMID 34199813]
UBA52+UBE2D2 complex activates LNX1 [SIGNOR; PMID 34199813]
UBA52+UBE2D3 complex activates LNX1 [SIGNOR; PMID 34199813]
UBA52+UBE2D4 complex activates LNX1 [SIGNOR; PMID 34199813]
UBA52+UBE2E1 complex activates LNX1 [SIGNOR; PMID 34199813]
UBA52+UBE2E2 complex activates LNX1 [SIGNOR; PMID 34199813]
UBA52+UBE2E3 complex activates LNX1 [SIGNOR; PMID 34199813]
UBA52+UBE2G1 complex activates LNX1 [SIGNOR; PMID 34199813]
UBA52+UBE2G2 complex activates LNX1 [SIGNOR; PMID 34199813]
UBA52+UBE2H complex activates LNX1 [SIGNOR; PMID 34199813]
UBA52+UBE2I complex activates LNX1 [SIGNOR; PMID 34199813]
UBA52+UBE2J1 complex activates LNX1 [SIGNOR; PMID 34199813]
UBA52+UBE2J2 complex activates LNX1 [SIGNOR; PMID 34199813]
UBA52+UBE2K complex activates LNX1 [SIGNOR; PMID 34199813]
UBA52+UBE2L3 complex activates LNX1 [SIGNOR; PMID 34199813]
UBA52+UBE2L5 complex activates LNX1 [SIGNOR; PMID 34199813]
UBA52+UBE2L6 complex activates LNX1 [SIGNOR; PMID 34199813]
UBA52+UBE2M complex activates LNX1 [SIGNOR; PMID 34199813]
UBA52+UBE2N complex activates LNX1 [SIGNOR; PMID 34199813]
UBA52+UBE2NL complex activates LNX1 [SIGNOR; PMID 34199813]
UBA52+UBE2Q1 complex activates LNX1 [SIGNOR; PMID 34199813]
UBA52+UBE2Q2 complex activates LNX1 [SIGNOR; PMID 34199813]
UBA52+UBE2R2 complex activates LNX1 [SIGNOR; PMID 34199813]
UBA52+UBE2S complex activates LNX1 [SIGNOR; PMID 34199813]
UBA52+UBE2T complex activates LNX1 [SIGNOR; PMID 34199813]
UBA52+UBE2U complex activates LNX1 [SIGNOR; PMID 34199813]
UBA52+UBE2V1 complex activates LNX1 [SIGNOR; PMID 34199813]
UBA52+UBE2V2 complex activates LNX1 [SIGNOR; PMID 34199813]
UBA52+UBE2W complex activates LNX1 [SIGNOR; PMID 34199813]
UBA52+UBE2Z complex activates LNX1 [SIGNOR; PMID 34199813]
UBB+UBE2A complex activates LNX1 [SIGNOR; PMID 34199813]
UBB+UBE2B complex activates LNX1 [SIGNOR; PMID 34199813]
UBB+UBE2C complex activates LNX1 [SIGNOR; PMID 34199813]
UBB+UBE2D1 complex activates LNX1 [SIGNOR; PMID 34199813]
UBB+UBE2D2 complex activates LNX1 [SIGNOR; PMID 34199813]
UBB+UBE2D3 complex activates LNX1 [SIGNOR; PMID 34199813]
UBB+UBE2D4 complex activates LNX1 [SIGNOR; PMID 34199813]
UBB+UBE2E1 complex activates LNX1 [SIGNOR; PMID 34199813]
UBB+UBE2E2 complex activates LNX1 [SIGNOR; PMID 34199813]
UBB+UBE2E3 complex activates LNX1 [SIGNOR; PMID 34199813]
UBB+UBE2G1 complex activates LNX1 [SIGNOR; PMID 34199813]
UBB+UBE2G2 complex activates LNX1 [SIGNOR; PMID 34199813]
UBB+UBE2H complex activates LNX1 [SIGNOR; PMID 34199813]
UBB+UBE2I complex activates LNX1 [SIGNOR; PMID 34199813]
UBB+UBE2J1 complex activates LNX1 [SIGNOR; PMID 34199813]
UBB+UBE2J2 complex activates LNX1 [SIGNOR; PMID 34199813]
UBB+UBE2K complex activates LNX1 [SIGNOR; PMID 34199813]
UBB+UBE2L3 complex activates LNX1 [SIGNOR; PMID 34199813]
UBB+UBE2L5 complex activates LNX1 [SIGNOR; PMID 34199813]
UBB+UBE2L6 complex activates LNX1 [SIGNOR; PMID 34199813]
UBB+UBE2M complex activates LNX1 [SIGNOR; PMID 34199813]
UBB+UBE2N complex activates LNX1 [SIGNOR; PMID 34199813]
UBB+UBE2NL complex activates LNX1 [SIGNOR; PMID 34199813]
UBB+UBE2Q1 complex activates LNX1 [SIGNOR; PMID 34199813]
UBB+UBE2Q2 complex activates LNX1 [SIGNOR; PMID 34199813]
UBB+UBE2R2 complex activates LNX1 [SIGNOR; PMID 34199813]
UBB+UBE2S complex activates LNX1 [SIGNOR; PMID 34199813]
UBB+UBE2T complex activates LNX1 [SIGNOR; PMID 34199813]
UBB+UBE2U complex activates LNX1 [SIGNOR; PMID 34199813]
UBB+UBE2V1 complex activates LNX1 [SIGNOR; PMID 34199813]
UBB+UBE2V2 complex activates LNX1 [SIGNOR; PMID 34199813]
UBB+UBE2W complex activates LNX1 [SIGNOR; PMID 34199813]
UBB+UBE2Z complex activates LNX1 [SIGNOR; PMID 34199813]
UBC+UBE2A complex activates LNX1 [SIGNOR; PMID 34199813]
UBC+UBE2B complex activates LNX1 [SIGNOR; PMID 34199813]
UBC+UBE2C complex activates LNX1 [SIGNOR; PMID 34199813]
UBC+UBE2D1 complex activates LNX1 [SIGNOR; PMID 34199813]
UBC+UBE2D2 complex activates LNX1 [SIGNOR; PMID 34199813]
UBC+UBE2D3 complex activates LNX1 [SIGNOR; PMID 34199813]
UBC+UBE2D4 complex activates LNX1 [SIGNOR; PMID 34199813]
UBC+UBE2E1 complex activates LNX1 [SIGNOR; PMID 34199813]
UBC+UBE2E2 complex activates LNX1 [SIGNOR; PMID 34199813]
UBC+UBE2E3 complex activates LNX1 [SIGNOR; PMID 34199813]
UBC+UBE2G1 complex activates LNX1 [SIGNOR; PMID 34199813]
UBC+UBE2G2 complex activates LNX1 [SIGNOR; PMID 34199813]
UBC+UBE2H complex activates LNX1 [SIGNOR; PMID 34199813]
UBC+UBE2I complex activates LNX1 [SIGNOR; PMID 34199813]
UBC+UBE2J1 complex activates LNX1 [SIGNOR; PMID 34199813]
UBC+UBE2J2 complex activates LNX1 [SIGNOR; PMID 34199813]
UBC+UBE2K complex activates LNX1 [SIGNOR; PMID 34199813]
UBC+UBE2L3 complex activates LNX1 [SIGNOR; PMID 34199813]
UBC+UBE2L5 complex activates LNX1 [SIGNOR; PMID 34199813]
UBC+UBE2L6 complex activates LNX1 [SIGNOR; PMID 34199813]
UBC+UBE2M complex activates LNX1 [SIGNOR; PMID 34199813]
UBC+UBE2N complex activates LNX1 [SIGNOR; PMID 34199813]
UBC+UBE2NL complex activates LNX1 [SIGNOR; PMID 34199813]
UBC+UBE2Q1 complex activates LNX1 [SIGNOR; PMID 34199813]
UBC+UBE2Q2 complex activates LNX1 [SIGNOR; PMID 34199813]
UBC+UBE2R2 complex activates LNX1 [SIGNOR; PMID 34199813]
UBC+UBE2S complex activates LNX1 [SIGNOR; PMID 34199813]
UBC+UBE2T complex activates LNX1 [SIGNOR; PMID 34199813]
UBC+UBE2U complex activates LNX1 [SIGNOR; PMID 34199813]
UBC+UBE2V1 complex activates LNX1 [SIGNOR; PMID 34199813]
UBC+UBE2V2 complex activates LNX1 [SIGNOR; PMID 34199813]
UBC+UBE2W complex activates LNX1 [SIGNOR; PMID 34199813]
UBC+UBE2Z complex activates LNX1 [SIGNOR; PMID 34199813]
Signalling regulators without a cited paper, each acts on LNX1: HSPB8 [PhosphoPoint]
Binding partners, no direction known: AIMP2 [HPRD, HuRI, IntAct, SPIKE; PMID 16189514, 25416956, 29892012, 32296183]; AKIRIN2 [HPRD, SPIKE; PMID 16189514, 16713569]; ALDOC [HuRI, IntAct; PMID 25416956, 32296183]; APIP [HPRD, HuRI, IntAct, SPIKE; PMID 16189514, 25416956, 29892012, 32296183, 17145710]; APP [HINT, InnateDB; PMID 21244100, 21832049]; ATPAF2 [HINT, HuRI, IntAct; PMID 25910212, 25416956, 32296183]; BLVRA [InnateDB, IntAct; PMID 25416956, 29892012, 31515488]; CA8 [HINT, IntAct; PMID 25910212, 25416956]; CALCOCO2 [HPRD, SPIKE; PMID 16189514, 17145710]; CBY2 [HuRI, IntAct; PMID 27107012, 32296183]; CCDC85B [HPRD, SPIKE; PMID 16189514]; CDA [HINT, HuRI, IntAct; PMID 25910212, 25416956, 32296183]; CEP72 [HPRD, HuRI, IntAct, SPIKE; PMID 16189514, 29892012, 31515488, 32296183, 17145710]; CLK2 [HuRI, IntAct; PMID 25416956, 29892012, 31515488, 32296183]; COIL [HPRD, Lit-BM-17, SPIKE; PMID 16713569]; CUTC [HPRD, SPIKE; PMID 16189514, 16713569]; DCTD [HPRD, SPIKE; PMID 16189514, 16713569]; DDX17 [HPRD, HuRI, IntAct, SPIKE; PMID 16189514, 32296183, 16713569]; DNPEP [HuRI, IntAct; PMID 25416956, 29892012, 32296183]; DVL3 [HPRD, SPIKE; PMID 16189514, 16713569]; EHMT2 [HPRD, SPIKE; PMID 16189514, 16713569]; ENOX1 [HPRD, HuRI, IntAct, SPIKE; PMID 16189514, 32296183]; FBP1 [HPRD, SPIKE; PMID 16189514, 16713569]; FHL3 [HPRD, SPIKE; PMID 16189514, 16713569]; GDI1 [HINT, IntAct; PMID 25910212, 25416956]; HSBP1 [HuRI, IntAct; PMID 25416956, 29892012, 32296183]; KCTD1 [HuRI, IntAct; PMID 25416956, 29892012, 32296183]; KCTD13 [HPRD, HuRI, IntAct, SPIKE; PMID 16189514, 29892012, 32296183, 16713569]; KCTD17 [HPRD, SPIKE; PMID 16189514, 16713569]; KHDRBS3 [HPRD, SPIKE; PMID 16189514, 16713569]
Binding partners, no direction known: KLHL12 [HPRD, HuRI, IntAct, SPIKE; PMID 16189514, 32296183, 16713569]; KRT15 [HPRD, HuRI, IntAct, SPIKE; PMID 16189514, 29892012, 32296183, 16713569]; KRTAP4-12 [HPRD, SPIKE; PMID 16189514, 16713569]; KRTAP4-2 [HuRI, IntAct; PMID 25416956, 29892012, 32296183]; KXD1 [HPRD, HuRI, IntAct; PMID 16189514, 32296183]; LDOC1 [HPRD, SPIKE; PMID 16189514, 16713569]; LNX2 [HPRD, SPIKE; PMID 11922143, 16713569]; MAGEA11 [HPRD, SPIKE; PMID 16189514, 16713569]; MAGEB18 [HINT, HPRD, HuRI, IntAct, SPIKE; PMID 20864041, 16189514, 25416956, 29892012, 32296183, 17145710]; MAPK9 [HuRI, IntAct; PMID 25416956, 29892012, 32296183]; MEMO1 [HuRI, IntAct; PMID 25416956, 32296183]; MRFAP1L1 [HuRI, IntAct; PMID 25416956, 29892012, 32296183]; MTUS2 [HuRI, IntAct; PMID 25416956, 29892012]; NADK [HPRD, HuRI, IntAct, SPIKE; PMID 16189514, 29892012, 32296183, 16713569]; NAGK [HPRD, HuRI, InnateDB, IntAct, SPIKE; PMID 16189514, 29892012, 16713569]; NECAB2 [HPRD, HuRI, IntAct, SPIKE; PMID 16189514, 25416956, 32296183, 16713569]; NME7 [HuRI, IntAct; PMID 25416956, 29892012, 32296183]; NOTCH2NLA [HuRI, IntAct; PMID 25416956, 29892012]; NUDT14 [HuRI, IntAct; PMID 25416956, 32296183]; OSGIN1 [HuRI, IntAct; PMID 25416956, 32296183]; PAFAH1B3 [HPRD, HuRI, InnateDB, IntAct, SPIKE; PMID 16189514, 29892012, 32296183, 16713569]; PAICS [HPRD, HuRI, IntAct, SPIKE; PMID 16189514, 32296183, 16713569]; PCBD1 [HPRD, HuRI, IntAct, SPIKE; PMID 16189514, 25416956, 32296183, 16713569]; PNMA1 [HuRI, IntAct; PMID 27107012, 32296183]; PRPH [HuRI, IntAct; PMID 32296183, 32814053]; RABAC1 [HINT, HPRD, SPIKE; PMID 22087225, 16189514, 16713569]; RAD51D [HINT, IntAct; PMID 25910212, 25416956]; RAD54B [HPRD, HuRI, IntAct, SPIKE; PMID 16189514, 32296183, 16713569]; RBMX [HPRD, HuRI, IntAct, SPIKE; PMID 16189514, 32296183, 16713569]; RPIA [HPRD, HuRI, IntAct, SPIKE; PMID 16189514, 29892012, 32296183, 16713569]
Binding partners, no direction known: RUFY4 [HuRI, IntAct; PMID 25416956, 32296183]; RUVBL2 [HuRI, IntAct; PMID 25416956, 32296183]; SAT1 [HPRD, HuRI, IntAct, SPIKE; PMID 16189514, 25416956, 29892012, 32296183, 16713569]; SRC [DOMINO, Lit-BM-17, SPIKE; PMID 17936276]; SRSF1 [HPRD, SPIKE; PMID 16189514, 16713569]; SSNA1 [HuRI, IntAct; PMID 25416956, 29892012, 32296183]; TIFA [HPRD, SPIKE; PMID 16189514]; TRAF1 [HuRI, IntAct; PMID 27107012, 32296183]; TRAF2 [HPRD, HuRI, IntAct, SPIKE; PMID 16189514, 29892012, 32296183, 16713569]; TRIM23 [HPRD, IntAct, SPIKE; PMID 16189514, 29892012, 31515488, 16713569]; TRIM54 [HuRI, IntAct; PMID 25416956, 29892012, 32296183]; TRIP13 [HPRD, HuRI, IntAct, SPIKE; PMID 16189514, 25416956, 29892012, 32296183, 16713569]; TSC22D4 [HPRD, SPIKE; PMID 16189514, 16713569]; TSSK3 [HuRI, IntAct; PMID 25416956, 29892012, 32296183]; VCP [HuRI, IntAct; PMID 25416956, 29892012, 32296183]; ZBTB43 [HPRD, HuRI, IntAct, SPIKE; PMID 16189514, 29892012, 32296183, 16713569]; ZNF581 [HuRI, IntAct; PMID 25416956, 32296183]

Intercellular roles and location: adhesion, cell adhesion, intracellular, plasma membrane